PtxS regulon
Ralstonia pickettii 12J, RegPrecise 3

Biological process: 2-ketogluconate utilization
Effector: 2-keto-D-gluconate
Regulator family: LacI
Regulator locus tag: Rpic_0693
Regulog: PtxS - Ralstonia
Regulator type: Transcription factor
Regulation mode: repressor
Size: 5 genes in 1 operons
Method: comparative genomics reconstruction; positions are relative to the first gene's start codon

Regulated operons:
- kguE-kguK-kguT-kguD-ptxS. Site: AATTGGAACCGGTTCCATAA at -36 (score 4.8). Genes: kguE (Rpic_0689): Epimerase KguE; kguK (Rpic_0690): 2-ketogluconate kinase EC=2.7.1.13; kguT (Rpic_0691): 2-ketogluconate transporter; kguD (Rpic_0692): 2-ketogluconate-6-phosphate reductase EC=1.1.1.43; ptxS (Rpic_0693): 2-ketogluconate utilization repressor PtxS, LacI family.
